Organism: Saccharophagus degradans (strain 2-40 / ATCC 43961 / DSM 17024)

Sub-pathway: (S)-dihydroorotate from bicarbonate
Step 2 of 3: Aspartate carbamoyltransferase catalytic subunit, gene pyrB (Sde_2385), UniProt Q21I34, EC 2.1.3.2
  carbamoyl phosphate + L-aspartate = N-carbamoyl-L-aspartate + phosphate + H(+) [RHEA:20013]
  Evidence for the pathway: by sequence model

Sub-pathway: orotate from (S)-dihydroorotate (quinone route)
Step 1 of 1: Dihydroorotate dehydrogenase (quinone), gene pyrD (Sde_1750), UniProt Q21JW9, EC 1.3.5.2
  (S)-dihydroorotate + a quinone = orotate + a quinol [RHEA:30187]
  Cofactors: FMN
  Location: Cell membrane; Peripheral membrane protein
  Evidence for the pathway: by sequence model

Sub-pathway: UMP from orotate
Step 1 of 2: Orotate phosphoribosyltransferase, gene pyrE (Sde_3672), UniProt Q21EF2, EC 2.4.2.10
  orotidine 5'-phosphate + diphosphate = orotate + 5-phospho-alpha-D-ribose 1-diphosphate [RHEA:10380]
  Cofactors: Mg(2+)
  Evidence for the pathway: by sequence model
Step 2 of 2: Orotidine 5'-phosphate decarboxylase, gene pyrF (Sde_2141), UniProt Q21IS8, EC 4.1.1.23
  orotidine 5'-phosphate + H(+) = UMP + CO2 [RHEA:11596]
  Function: Catalyzes the decarboxylation of orotidine 5'-monophosphate (OMP) to uridine 5'-monophosphate (UMP).
  Evidence for the pathway: by sequence model

Pathway: UMP biosynthesis via de novo pathway (pyrimidine metabolism) in Saccharophagus degradans (strain 2-40 / ATCC 43961 / DSM 17024).
